MNXR192943: reaction in the MetaNetX namespace

Reaction: prepatellamide A containing thiazole residues = Patellamide A
Mass and charge balanced.
Compounds:
- prepatellamide A containing thiazole residues (MNXM1132217; metacycM:CPD-22792), C35H50N8O6S2, charge 0, SMILES CC[C@H](C)[C@@H]1NC(=O)C2=CSC(=N2)[C@H](C(C)C)NC(=O)[C@H]2N=C(O[C@@H]2C)[C@H]([C@@H](C)CC)NC(=O)C2=CSC(=N2)[C@H](C(C)C)NC(=O)[C@@H]2COC1=N2
- Patellamide A (MNXM68939; chebi:80063), C35H50N8O6S2, charge 0, SMILES CC[C@H](C)[C@@H]1NC(=O)C2=CSC(=N2)[C@@H](C(C)C)NC(=O)[C@H]2N=C(O[C@@H]2C)[C@H]([C@@H](C)CC)NC(=O)C2=CSC(=N2)[C@@H](C(C)C)NC(=O)[C@@H]2COC1=N2

The same reaction in each source database:
- MetaCyc RXN-21190: prepatellamide A containing thiazole residues => patellamide A
